Organism: Bos taurus
Source: CORUM 5.0

Subunits:
1. SDHA
2. SDHB
3. SDHC
4. SDHD

Complex: Succinate dehydrogenase complex II, mitochondrial